AZIN1 (antizyme inhibitor 1)
Signalling relations curated in SPIKE. Organism: Homo sapiens.

- Interacts with: OAZ2 (Y2H) [PMID 17145710, 17353931]